1-(2-thienyl)-2-(methylamino)propane
Mus musculus, Comparative Toxicogenomics Database, MeSH C583008

1-(2-thienyl)-2-(methylamino)propane results in decreased expression of protein:
- Bcl2, Slc18a2, Slc6a3, Th (PMID 30922767)

1-(2-thienyl)-2-(methylamino)propane results in increased expression of protein:
- Aif1, Bax, Gfap (PMID 30922767)

1-(2-thienyl)-2-(methylamino)propane results in increased expression of mRNA:
- Cd86, Fcgr2b, Fcgr3 (PMID 30922767)

1-(2-thienyl)-2-(methylamino)propane results in increased cleavage of protein:
- Casp3 (PMID 30922767)

Interactions in context:
- SCH 23390 inhibits the reaction [1-(2-thienyl)-2-(methylamino)propane results in increased expression of AIF1 protein] (PMID 30922767)
- Sulpiride inhibits the reaction [1-(2-thienyl)-2-(methylamino)propane results in increased expression of AIF1 protein] (PMID 30922767)
- SCH 23390 inhibits the reaction [1-(2-thienyl)-2-(methylamino)propane results in increased expression of BAX protein] (PMID 30922767)
- Sulpiride inhibits the reaction [1-(2-thienyl)-2-(methylamino)propane results in increased expression of BAX protein] (PMID 30922767)
- SCH 23390 inhibits the reaction [1-(2-thienyl)-2-(methylamino)propane results in decreased expression of BCL2 protein] (PMID 30922767)
- Sulpiride inhibits the reaction [1-(2-thienyl)-2-(methylamino)propane results in decreased expression of BCL2 protein] (PMID 30922767)
- SCH 23390 inhibits the reaction [1-(2-thienyl)-2-(methylamino)propane results in increased cleavage of CASP3 protein] (PMID 30922767)
- Sulpiride inhibits the reaction [1-(2-thienyl)-2-(methylamino)propane results in increased cleavage of CASP3 protein] (PMID 30922767)
- SCH 23390 inhibits the reaction [1-(2-thienyl)-2-(methylamino)propane results in increased expression of CD86 mRNA] (PMID 30922767)
- Sulpiride inhibits the reaction [1-(2-thienyl)-2-(methylamino)propane results in increased expression of CD86 mRNA] (PMID 30922767)
- SCH 23390 inhibits the reaction [1-(2-thienyl)-2-(methylamino)propane results in increased expression of FCGR2B mRNA] (PMID 30922767)
- Sulpiride inhibits the reaction [1-(2-thienyl)-2-(methylamino)propane results in increased expression of FCGR2B mRNA] (PMID 30922767)
- SCH 23390 inhibits the reaction [1-(2-thienyl)-2-(methylamino)propane results in increased expression of FCGR3 mRNA] (PMID 30922767)
- Sulpiride inhibits the reaction [1-(2-thienyl)-2-(methylamino)propane results in increased expression of FCGR3 mRNA] (PMID 30922767)
- SCH 23390 inhibits the reaction [1-(2-thienyl)-2-(methylamino)propane results in decreased expression of SLC18A2 protein] (PMID 30922767)
- Sulpiride inhibits the reaction [1-(2-thienyl)-2-(methylamino)propane results in decreased expression of SLC18A2 protein] (PMID 30922767)
- SCH 23390 inhibits the reaction [1-(2-thienyl)-2-(methylamino)propane results in decreased expression of SLC6A3 protein] (PMID 30922767)
- Sulpiride inhibits the reaction [1-(2-thienyl)-2-(methylamino)propane results in decreased expression of SLC6A3 protein] (PMID 30922767)
- SCH 23390 inhibits the reaction [1-(2-thienyl)-2-(methylamino)propane results in decreased expression of TH protein] (PMID 30922767)
- Sulpiride inhibits the reaction [1-(2-thienyl)-2-(methylamino)propane results in decreased expression of TH protein] (PMID 30922767)

Effects on cell and tissue processes:
- 1-(2-thienyl)-2-(methylamino)propane results in decreased dopamine biosynthetic process, in Corpus Striatum (PMID 30922767)
- SCH 23390 inhibits the reaction [1-(2-thienyl)-2-(methylamino)propane results in decreased dopamine biosynthetic process], in Corpus Striatum (PMID 30922767)
- Sulpiride inhibits the reaction [1-(2-thienyl)-2-(methylamino)propane results in decreased dopamine biosynthetic process], in Corpus Striatum (PMID 30922767)
- 1-(2-thienyl)-2-(methylamino)propane results in increased dopamine catabolic process, in Corpus Striatum (PMID 30922767)
- SCH 23390 inhibits the reaction [1-(2-thienyl)-2-(methylamino)propane results in increased dopamine catabolic process], in Corpus Striatum (PMID 30922767)
- Sulpiride inhibits the reaction [1-(2-thienyl)-2-(methylamino)propane results in increased dopamine catabolic process], in Corpus Striatum (PMID 30922767)
- 1-(2-thienyl)-2-(methylamino)propane results in increased lipid catabolic process, in Corpus Striatum (PMID 30922767)
- SCH 23390 inhibits the reaction [1-(2-thienyl)-2-(methylamino)propane results in increased lipid catabolic process], in Corpus Striatum (PMID 30922767)
- Sulpiride inhibits the reaction [1-(2-thienyl)-2-(methylamino)propane results in increased lipid catabolic process], in Corpus Striatum (PMID 30922767)
- 1-(2-thienyl)-2-(methylamino)propane results in decreased locomotion involved in locomotory behavior (PMID 30922767)
- SCH 23390 inhibits the reaction [1-(2-thienyl)-2-(methylamino)propane results in decreased locomotion involved in locomotory behavior] (PMID 30922767)
- Sulpiride inhibits the reaction [1-(2-thienyl)-2-(methylamino)propane results in decreased locomotion involved in locomotory behavior] (PMID 30922767)
- 1-(2-thienyl)-2-(methylamino)propane results in increased protein oxidation, in Corpus Striatum (PMID 30922767)
- SCH 23390 inhibits the reaction [1-(2-thienyl)-2-(methylamino)propane results in increased protein oxidation], in Corpus Striatum (PMID 30922767)
- Sulpiride inhibits the reaction [1-(2-thienyl)-2-(methylamino)propane results in increased protein oxidation], in Corpus Striatum (PMID 30922767)
- 1-(2-thienyl)-2-(methylamino)propane results in increased reactive oxygen species biosynthetic process, in Corpus Striatum (PMID 30922767)
- SCH 23390 inhibits the reaction [1-(2-thienyl)-2-(methylamino)propane results in increased reactive oxygen species biosynthetic process], in Corpus Striatum (PMID 30922767)
- Sulpiride inhibits the reaction [1-(2-thienyl)-2-(methylamino)propane results in increased reactive oxygen species biosynthetic process], in Corpus Striatum (PMID 30922767)
